aroclor 1248
Oncorhynchus mykiss, Comparative Toxicogenomics Database, MeSH C028617

Interactions in context:
- aroclor 1248 binds to and results in increased activity of ESR1 protein (PMID 9460653)

Effects on cell and tissue processes:
- aroclor 1248 results in decreased response to chemical, in Skin (PMID 6785064)
- [aroclor 1248 results in decreased response to chemical] which results in decreased susceptibility to Dinitrofluorobenzene, in Skin (PMID 6785064)
